Pathway: L-leucine biosynthesis
Organism: Escherichia coli O127:H6 (strain E2348/69 / EPEC)

Class: Amino-acid biosynthesis

Sub-pathway: L-leucine from 3-methyl-2-oxobutanoate
Step 1 of 4: 2-isopropylmalate synthase, gene leuA (E2348C_0079), UniProt B7UIC4, EC 2.3.3.13
  3-methyl-2-oxobutanoate + acetyl-CoA + H2O = (2S)-2-isopropylmalate + CoA + H(+) [RHEA:21524]
  Cofactors: Mn(2+)
  Location: Cytoplasm
  Evidence for the pathway: by sequence model
Step 2 of 4: 3-isopropylmalate dehydratase large subunit, gene leuC (E2348C_0077), UniProt B7UIC2, EC 4.2.1.33
  (2R,3S)-3-isopropylmalate = (2S)-2-isopropylmalate [RHEA:32287]
  Cofactors: [4Fe-4S] cluster
  Function: Catalyzes the isomerization between 2-isopropylmalate and 3-isopropylmalate, via the formation of 2-isopropylmaleate.
  Evidence for the pathway: by sequence model
Step 2 of 4: 3-isopropylmalate dehydratase small subunit, gene leuD (E2348C_0076), UniProt B7UIC1, EC 4.2.1.33
  (2R,3S)-3-isopropylmalate = (2S)-2-isopropylmalate [RHEA:32287]
  Evidence for the pathway: by sequence model
